# 6-deoxy-6-sulfo-D-glucono-1,5-lactone lactonohydrolase
KEGG reaction R11242

## Equation
6-Deoxy-6-sulfo-D-glucono-1,5-lactone + H2O <=> 6-Deoxy-6-sulfo-D-gluconate

## Compounds
* H2O (C00001, H2O)
* 6-Deoxy-6-sulfo-D-glucono-1,5-lactone (C21064, C6H10O8S)
* 6-Deoxy-6-sulfo-D-gluconate (C21182, C6H12O9S)

## Substrate-product pairs
* 6-Deoxy-6-sulfo-D-glucono-1,5-lactone / 6-Deoxy-6-sulfo-D-gluconate (RC00537)

## Pathways
* Sulfoquinovose metabolism (map00566)
* Metabolic pathways (map01100)

## Modules
* Sulfoquinovose degradation, sulfoglycolytic Entner-Doudoroff pathway, sulfoquinovose => (S)-3-sulfolactate (M01050)

## Enzymes
* 6-deoxy-6-sulfogluconolactonase (EC 3.1.1.99)

## Orthologs
* 6-deoxy-6-sulfogluconolactonase (K28632)

## Cross-references
* RHEA: 47911
